Regulon: Fnr regulon
Species: Shewanella sediminis HAW-EB3
Database: RegPrecise 3
Biological process: Anaerobic metabolism
Effector: Oxygen
Regulator family: CRP
Regulator locus tag: Ssed_2219
Regulog: Fnr - Shewanellaceae
Regulator type: Transcription factor
Size: 105 genes in 38 operons
Method: comparative genomics reconstruction; positions are relative to the first gene's start codon

Regulated operons:
Operon Sama_0549
  Sites: TTTATCTAGATCAC at -244 (score 4.2); TTGATCGAGATCAG at -87 (score 4.4)
  Sama_0549 (Ssed_4003): Conserved hypothetical protein
Operon mtrD-mtrE-mtrF
  Site: TTTACCTAGATCAA at -349 (score 4.2)
  mtrD (Ssed_1530): Periplasmic decaheme cytochrome c, MtrD
  mtrE (Ssed_1529): Outer membrane protein, MtrE
  mtrF (Ssed_1528): Decaheme cytochrome c, MtrF
Operon narK-narG-narH-narJ-narI
  Sites: GTGAGCTAGTGCAA at -212 (score 4); ATGATCTGGATCAA at -182 (score 5.4)
  narK (Ssed_1953): Nitrate/nitrite antiporter
  narG (Ssed_1954): Respiratory nitrate reductase, alpha chain (EC 1.7.99.4)
  narH (Ssed_1955): Respiratory nitrate reductase, beta chain (EC 1.7.99.4)
  narJ (Ssed_1956): Respiratory nitrate reductase, delta chain (EC 1.7.99.4)
  narI (Ssed_1957): Respiratory nitrate reductase, gamma chain (EC 1.7.99.4)
Operon cydA-cydB-ybgT
  Site: TTGATTTGAATCAA at -336 (score 4.9)
  cydA (Ssed_3118): Cytochrome d ubiquinol oxidase, subunit I (EC 1.10.3.-)
  cydB (Ssed_3117): Cytochrome d ubiquinol oxidase, subunit II (EC 1.10.3.-)
  ybgT (Ssed_3116): Cyd operon protein YbgT
Operon ccoN-ccoO-ccoQ-ccoP-ccoH-ccoI-ccoS-ccoX-fnr
  Sites: TTGATCTAGATCAA at -216 (score 5.6); TTGACATAGCTCAA at -173 (score 4.3)
  ccoN (Ssed_2211): Cytochrome c oxidase, cbb3-type, subunit CcoN (EC 1.9.3.1)
  ccoO (Ssed_2212): Cytochrome c oxidase, cbb3-type, subunit CcoO (EC 1.9.3.1)
  ccoQ (Ssed_2213): Cytochrome c oxidase, cbb3-type, subunit CcoQ (EC 1.9.3.1)
  ccoP (Ssed_2214): Cytochrome c oxidase, cbb3-type, subunit CcoP (EC 1.9.3.1)
  ccoH (Ssed_2215): Cytochrome c oxidase, cbb3-type, biogenesis protein CcoH
  ccoI (Ssed_2216): Cytochrome c oxidase, maturation protein CcoI; Copper-translocating P-type ATPase (EC 3.6.3.4)
  ccoS (Ssed_2217): Cytochrome c oxidase, maturation protein CcoS, involved in heme b insertion
  ccoX (Ssed_2218): Cytochrome c oxidase, cbb3-type, predicted component
  fnr (Ssed_2219): Anaerobic metabolism transcriptional regulator Fnr, Fnr family
Operon narQ-narP
  Site: ATGCGGTAGATCAA at -132 (score 4.5)
  narQ (Ssed_0930): Nitrate/nitrite sensor protein NarQ (EC 2.7.3.-)
  narP (Ssed_0929): Nitrate/nitrite response regulator protein NarP, LuxR family
Operon hupE
  Site: TTGATATGCATCAA at -87 (score 4.8)
  hupE (Ssed_4125): Predicted metal transporter
Operon SO4504-SO4505-SO4506-SO4507-fdhX-fdhA1-fdhB1-fdhC1
  Site: ATGATCCAGCTCAA at -119 (score 4.8)
  SO4504 (Ssed_4426): Conserved hypothetical protein
  SO4505 (Ssed_4425): Predicted formate dehydrogenase associated protein
  SO4506 (Ssed_4424): Predicted iron-sulfur cluster-binding protein
  SO4507 (Ssed_4423): Predicted formate dehydrogenase-specific chaperone
  fdhX (Ssed_4422): Formate dehydrogenase subunit or accessory protein
  fdhA1 (Ssed_4421): Formate dehydrogenase, major subunit (EC 1.2.1.2)
  fdhB1 (Ssed_4420): Formate dehydrogenase, iron-sulfur subunit (EC 1.2.1.2)
  fdhC1 (Ssed_4419): Formate dehydrogenase, gamma subunit
Operon fdhX2-fdhA2-fdhB2
  Site: TGGATTTAGATCAA at -200 (score 4.5)
  fdhX2 (Ssed_4418): Formate dehydrogenase, subunit or accessory protein
  fdhA2 (Ssed_4417): Formate dehydrogenase, major subunit (EC 1.2.1.2)
  fdhB2 (Ssed_4416): Formate dehydrogenase, iron-sulfur subunit (EC 1.2.1.2)
Operon nrfA
  Site: TTGATCTACCGCAT at -127 (score 4.4)
  nrfA (Ssed_0931): Nitrite reductase, cytochrome c(552) (EC 1.7.2.2)
Operon Shew_2655
  Sites: TTGATCTTAATCAC at -139 (score 4.2); TTGTTTCAGATCAA at -90 (score 4.2)
  Shew_2655 (Ssed_3185): Conserved hypothetical protein
Operon uspE
  Site: TTGATCTGAAACAA at -71 (score 4.6)
  uspE (Ssed_2220): Universal stress protein E
Operon bfr2-bfr1
  Site: TTGATATAGATCAA at -31 (score 5.2)
  bfr2 (Ssed_2230): Bacterioferritin
  bfr1 (Ssed_2231): Bacterioferritin
Operon gltP
  Site: TTGATATTGATCAC at -169 (score 4.2)
  gltP (Ssed_0862): Sodium/glutamate symport protein
Operon cydD-cydC
  Site: TTGATCTAGCTCAA at -135 (score 5.3)
  cydD (Ssed_3849): Transport ATP-binding protein CydD
  cydC (Ssed_3848): Transport ATP-binding protein CydC
Operon ompW
  Sites: GTGAGCTTGGTCAT at -154 (score 3.8); TTGATCTGGATCAA at -104 (score 5.6)
  ompW (Ssed_1469): Outer membrane protein W precursor
Operon etfD
  Site: TTGCTCAAGATCAA at -177 (score 4.6)
  etfD (Ssed_4403): Electron transfer flavoprotein-ubiquinone oxidoreductase (EC 1.5.5.1)
Operon narX-narL
  Sites: TTGATCCAGATCAT at -201 (score 5.1); TTGCACTAGCTCAC at -171 (score 3.8)
  narX (Ssed_1952): Nitrate/nitrite sensor protein NarX (EC 2.7.3.-)
  narL (Ssed_1951): Nitrate/nitrite response regulator protein NarL, LuxR family
Operon lldP-dld
  Site: TTGATCTGAATCAT at -375 (score 5)
  lldP (Ssed_0907): L-lactate permease
  dld (Ssed_0908): Predicted lactate dehydrogenase, Fe-S protein, FAD/FMN-containing
Operon pykA
  Site: TTGCGCTAGATCAT at -95 (score 4.7)
  pykA (Ssed_2068): Pyruvate kinase (EC 2.7.1.40)
Operon nrfX-nrfB-nrfC-nrfD
  Site: TTGATTTAAATCAA at -96 (score 4.9)
  nrfX (Ssed_0240): Nitrite reductase, predicted component
  nrfB (Ssed_0241): Nitrite reductase, subunit B
  nrfC (Ssed_0242): Nitrite reductase, 4Fe-4S ferredoxin subunit
  nrfD (Ssed_0243): Nitrite reductase, cytochrome c subunit
Operon nrfX-nrfB-nrfC-nrfD
  Site: TTGATCTAAATCAA at -88 (score 5.3)
  nrfX (Ssed_0519): Nitrite reductase, predicted component
  nrfB (Ssed_0518): Nitrite reductase, subunit B
  nrfC (Ssed_0517): Nitrite reductase, 4Fe-4S ferredoxin subunit
  nrfD (Ssed_0516): Nitrite reductase, cytochrome c subunit
Operon napD-napA-napG-napH-napB
  Site: ATGATCTCGATCTA at -159 (score 4.5)
  napD (Ssed_3956): Periplasmic nitrate reductase component NapD
  napA (Ssed_3957): Periplasmic nitrate reductase precursor (EC 1.7.99.4)
  napG (Ssed_3958): Periplasmic nitrate reductase, ferredoxin-type protein NapG
  napH (Ssed_3959): Polyferredoxin NapH (periplasmic nitrate reductase)
  napB (Ssed_3960): Nitrate reductase cytochrome c550-type subunit
Operon moaA-moaB-moaC-moaD-moaE-modA-modB-modC
  Site: TTGATCTTGAGCAA at -186 (score 4.9)
  moaA (Ssed_4402): Molybdenum cofactor biosynthesis protein MoaA
  moaB (Ssed_4401): Molybdenum cofactor biosynthesis protein MoaB
  moaC (Ssed_4400): Molybdenum cofactor biosynthesis protein MoaC
  moaD (Ssed_4399): Molybdenum cofactor biosynthesis protein D
  moaE (Ssed_4398): Molybdenum cofactor biosynthesis protein MoaE
  modA (Ssed_4397): Molybdenum ABC transporter, substrate-binding protein (TC 3.A.1.8.1)
  modB (Ssed_4396): Molybdenum ABC transporter, permease protein (TC 3.A.1.8.1)
  modC (Ssed_4395): Molybdenum ABC transporter, ATP-binding protein (TC 3.A.1.8.1)
Operon coxB-coxA-coxZ-coxC
  Site: TTGATCTTGATCAA at -339 (score 5.2)
  coxB (Ssed_0198): Cytochrome c oxidase, polypeptide II (EC 1.9.3.1)
  coxA (Ssed_0197): Cytochrome c oxidase, polypeptide I (EC 1.9.3.1)
  coxZ (Ssed_0196): Cytochrome c oxidase biogenesis protein, predicted copper delivery
  coxC (Ssed_0195): Cytochrome c oxidase, polypeptide III (EC 1.9.3.1)
Operon fdhD-SO4502
  Site: TTGAGCTGGATCAT at -149 (score 5)
  fdhD (Ssed_4427): Formate dehydrogenase chain D (EC 1.2.1.2)
  SO4502 (Ssed_4428): Conserved hupothetical protein
Operon acnB
  Site: GTGATCTGATTCAA at -137 (score 4.3)
  acnB (Ssed_0438): Aconitate hydratase 2 (EC 4.2.1.3) / 2-methylisocitrate dehydratase (EC 4.2.1.99)
Operon hcp-hcr
  Site: TTGATCTACTTCAT at -120 (score 4.4)
  hcp (Ssed_1165): Hydroxylamine reductase (EC 1.7.-.-)
  hcr (Ssed_1166): HCP oxidoreductase, NADH-dependent
Operon hyaA-hyaB-hyaC-hyaD-hyaE-hyaF
  Sites: ATGATCTAGTTCAT at -158 (score 4.6); TTGATGTGAGTCAA at -98 (score 4.5)
  hyaA (Ssed_1908): Ni/Fe-hydrogenase, small chain precursor (EC 1.12.5.1)
  hyaB (Ssed_1907): Ni/Fe-hydrogenase, large chain (EC 1.12.5.1)
  hyaC (Ssed_1906): Ni/Fe hydrogenase, cytochrome b subunit (EC 1.12.5.1)
  hyaD (Ssed_1905): Ni/Fe hydrogenase, maturation protease (EC 1.12.5.1)
  hyaE (Ssed_1904): Ni/Fe hydrogenase, predicted component (EC 1.12.5.1)
  hyaF (Ssed_1903): Ni/Fe hydrogenase, metallocenter assembly protein (EC 1.12.5.1)
Operon Sama_2599
  Site: TTGACATAGATCAA at -72 (score 4.6)
  Sama_2599 (Ssed_2168): Predicted lipoprotein
Operon oprP-phoX-phoU-pit
  Site: TTGAGCTGGATCAC at -110 (score 4.6)
  oprP (Ssed_0367): Phosphate-specific outer membrane porin
  phoX (Ssed_0368): Conserved hypothetical protein
  phoU (Ssed_0369): Phosphate transport regulatory protein
  pit (Ssed_0370): Predicted inorganic phosphate transporter
Operon Sfri_3879
  Sites: ACGATCCAGATCAA at -250 (score 4.4); TTGATCTGACACAA at -212 (score 4.3); TTGATCTCGATCGT at -80 (score 4.4)
  Sfri_3879 (Ssed_0363): Predicted sodium/sulphate symporter
Operon nrdD-nrdG
  Site: ATGATCGAGATCAA at -122 (score 5)
  nrdD (Ssed_1600): Ribonucleotide reductase of class III (anaerobic), large subunit (EC 1.17.4.2)
  nrdG (Ssed_1601): Ribonucleotide reductase of class III (anaerobic), activating protein (EC 1.97.1.4)
Operon feoA-feoB
  Site: TTGATCTAGGTAAA at -92 (score 4.3)
  feoA (Ssed_1531): Ferrous iron transport protein A
  feoB (Ssed_1532): Ferrous iron transport protein B
Operon frdC2
  Site: GTGATCTGCTTCAA at -122 (score 4.3)
  frdC2 (Ssed_4116): Fumarate reductase, cytochrome b subunit
Operon napD2-napA2-napB2-napC2
  Sites: TTGATCTGCATCAA at -275 (score 5.2); GTGATGCGAATCAA at -245 (score 4.4)
  napD2 (Ssed_1912): Periplasmic nitrate reductase component NapD
  napA2 (Ssed_1913): Periplasmic nitrate reductase precursor (EC 1.7.99.4)
  napB2 (Ssed_1914): Nitrate reductase cytochrome c550-type subunit
  napC2 (Ssed_1915): Cytochrome c-type protein NapC
Operon SO0579
  Site: TTGATATAGGTCAA at -185 (score 4.6)
  SO0579 (Ssed_4012): Predicted serine/threonine protein kinase
Operon frdC1-frdA-frdB
  Site: TTGATCTGCCTCAC at -100 (score 4.3)
  frdC1 (Ssed_4115): Fumarate reductase, cytochrome b subunit
  frdA (Ssed_4114): Fumarate reductase, flavoprotein subunit
  frdB (Ssed_4113): Fumarate reductase, iron-sulfur protein (EC 1.3.99.1)
